Reaction: glutathione disulfide (MNXM1371191) + 2 L-cysteine (MNXM738068) = 2 glutathione (MNXM490899) + L-cystine (MNXM927)
Mass and charge balanced.
Compounds:
- glutathione disulfide (MNXM1371191; chebi:58297), C20H30N6O12S2, charge -2, SMILES [NH3+][C@@H](CCC(=O)N[C@@H](CSSC[C@H](NC(=O)CC[C@H]([NH3+])C(=O)[O-])C(=O)NCC(=O)[O-])C(=O)NCC(=O)[O-])C(=O)[O-]
- L-cysteine (MNXM738068; chebi:35235), C3H7NO2S, charge 0, SMILES [NH3+][C@@H](CS)C(=O)[O-]
- glutathione (MNXM490899; chebi:57925), C10H16N3O6S, charge -1, SMILES [NH3+][C@@H](CCC(=O)N[C@@H](CS)C(=O)NCC(=O)[O-])C(=O)[O-]
- L-cystine (MNXM927; chebi:35491), C6H12N2O4S2, charge 0, SMILES [NH3+][C@@H](CSSC[C@H]([NH3+])C(=O)[O-])C(=O)[O-]

The same reaction in each source database:
- BiGG: 2 L-Cysteine + Oxidized glutathione = 2 Reduced glutathione + L Cystine C6H12N2O4S2
- KEGG: L-Cystine + 2 Glutathione <=> Glutathione disulfide + 2 L-Cysteine
- MetaCyc: L-cystine + 2 glutathione => glutathione disulfide + 2 L-cysteine
- Rhea: L-cystine + 2 glutathione = glutathione disulfide + 2 L-cysteine
- ModelSEED: 2 GSH + L-Cystine = 2 L-Cysteine + Oxidized glutathione
- ModelSEED: 2 GSH + Cystine = 2 L-Cysteine + Oxidized glutathione
- VMH: L-cystine + 2 Reduced glutathione => 2 L-cysteine + Oxidized glutathione

Names: Glutathione:cystine oxidoreductase; glutathione:L-cystine oxidoreductase; Glutathione:L-cystine oxidoreductase; R01113; GSH-cystine transhydrogenase; 1.8.4.4-RXN.c; NADPH-dependent GSH-cystine transhydrogenase; glutathione-cystine transhydrogenase; glutathione:cystine oxidoreductase; glutathione--cystine transhydrogenase
EC numbers: 1.8.4.4 (glutathione--cystine transhydrogenase)
Source identifiers: BiGG CYSGLTH, KEGG R01113, MetaCyc 1.8.4.4-RXN, Rhea 12613, ModelSEED rxn00826, ModelSEED rxn17273, VMH CYSGLTH
MetaNetX MNXR96999
